The Diguetoxin (Diguetoxin) Family (TC 8.B.30)
==============================================

Transporter Classification Database family. Class 8: Accessory Factors Involved in Transport; subclass 8.B: Ribosomally synthesized protein/peptide toxins/agonists that target channels and carriers. 3 transport systems.

8.B.30.1.1  Mu-diguetoxin, Dc1a, of 94 aas and 1 N-terminal TMS that is cleaved off to generate the active toxin. The structure of a short Mu-DGTX-Dc1a has been determined (PDB# 2MI5; Shen et al. 2018). Alt name: DTX9.2. A short, processed, active toxin is 57 aas in length.
  Example: Dc1a of Diguetia canities (Desert bush spider) (Segestria canities)
  Protein: P49126 - Beta-diguetoxin-Dc1a - Diguetia canities (Desert bush spider) (Segestria canities) - Secreted
  Structures: 2MI5, 6A90, 6A91, 6A95

8.B.30.1.2  Toxin homologue, Dc1b, of 57 aas.
  Example: Dc1b of Diguetia canities (Desert bush spider) (Segestria canities)
  Protein: P55816 - Mu-diguetoxin-Dc1b - Diguetia canities (Desert bush spider) (Segestria canities) - Secreted

8.B.30.1.3  Toxin, Dc1c of 61 aas.
  Example: Dc1c of Dc1b of Diguetia canities (Desert bush spider) (Segestria canities)
  Protein: P55817 - Mu-diguetoxin-Dc1c - Diguetia canities (Desert bush spider) (Segestria canities) - Secreted